Relations of Homo sapiens NDUFS1 in Comparative Toxicogenomics Database, through Pathway Commons
This database curates links between chemicals and genes. Its gene-to-gene pairs are inferred by rule, often only because both genes are linked to the same chemical, so the cited papers may not show a direct effect.

NDUFS1 has its expression controlled by BMAL1 [PMID 29061316]; INS [PMID 28628672]; MIR29A [PMID 36174668].
NDUFS1 has its state changed by AQP7 [PMID 11972053, 32406909]; AQP9 [PMID 11972053, 19341753, 32406909]; AS3MT [PMID 28537708, 32406909]; CTSL [PMID 23968587, 32406909]; GSTO1 [PMID 16930657, 32406909]; PNP [PMID 12928150, 19248796, 32406909]; SLCO1B1 [PMID 16479312, 32406909].
NDUFS1 is affected by (+)-epicatechin-3-O-gallate [PMID 29061316]; (-)-epigallocatechin 3-gallate [PMID 29061316]; 2,3,7,8-tetrachlorodibenzodioxine [PMID 21215274, 23152189]; 2-(2-amino-3-methoxyphenyl)chromen-4-one [PMID 24755484]; 3-isobutyl-1-methyl-7H-xanthine [PMID 28628672]; 4,4'-sulfonyldiphenol [PMID 28628672, 34186270]; Arsenic Trioxide [PMID 22521957]; Bisphenol B [PMID 34186270]; CH-223191 [PMID 23152189]; FREE Fe [PMID 11313346]; Iron [PMID 11313346]; Lactic Acid [PMID 30851411]; N(alpha)-methyl-L-tryptophan [PMID 31054353]; N-methyl-4-phenylpyridinium [PMID 26558463, 36174668]; Resveratrol [PMID 23557933, 24365713]; Tramadol [PMID 27317026]; acrolein [PMID 32699268]; aflatoxin B1 [PMID 30157460]; alpha-naphthoflavone [PMID 23152189]; alpha-pinene [PMID 32699268]; arsenite(3-) [PMID 32406909]; benzo[a]pyrene [PMID 30157460]; bisphenol A [PMID 34186270, 37567409]; bisphenol F [PMID 34186270]; cadmium atom [PMID 35301059].
NDUFS1 is affected by cyclosporin A [PMID 25562108]; dexamethasone [PMID 28628672]; dicrotophos [PMID 28302478]; gallic acid [PMID 29061316]; gallocatechin [PMID 29061316]; hydrogen peroxide [PMID 29061316, 30316844]; indometacin [PMID 28628672]; isotretinoin [PMID 20436886]; ivermectin [PMID 32959892]; lipopolysaccharide [PMID 31059760]; methylmercury chloride [PMID 28001369]; ochratoxin A [PMID 26861962]; ozone [PMID 32699268, 35430440]; paracetamol [PMID 22230336, 25704631, 31059760, 33387578]; paraquat [PMID 34097952]; pyrroloquinoline quinone [PMID 24755484, 26276080, 27108097]; quercetin [PMID 15221776]; rotenone [PMID 24755484, 26276080, 27108097]; tapentadol [PMID 27317026]; valproic acid [PMID 23179753, 25979313, 28001369, 29154799]; volatile organic compound [PMID 32699268]; zidovudine [PMID 16894629].
NDUFS1 is in a complex with G3BP1.